# Exocyst, EXOC6 variant
Organism: Homo sapiens
Complex Portal accession: CPX-4943
Also called: exocyst complex; CATCHR family complex

Recruited to sites of active exocytosis and membrane expansion, where it mediates the tethering of secretory vesicles to the plasma membrane in preparation for soluble N-ethylmaleimide-sensitive factor (NSF) attachment protein receptor (SNARE)-mediated membrane fusion. The targeting of secretory vesicles to the plasma membrane involves direct interactions of the Exocyst with PI(4,5)P2. In addition, a number of small GTP-binding proteins interact with components of the exocyst and regulate the assembly, localization, and function of this complex. The Exocyst participates in a number of biological processes such as ciliogenesis, migration, autophagy, trafficking and cytokinesis.

Gene Ontology: membrane fission (GO:0090148); exocyst (GO:0000145); phosphatidylinositol-4,5-bisphosphate binding (GO:0005546); vesicle docking involved in exocytosis (GO:0006904); vesicle tethering involved in exocytosis (GO:0090522); mitotic cytokinesis (GO:0000281)

Components:
EXOC5 (Exocyst complex component 5, UniProt O00471)
EXOC3 (Exocyst complex component 3, UniProt O60645)
EXOC8 (Exocyst complex component 8, UniProt Q8IYI6)
EXOC6 (Exocyst complex component 6, UniProt Q8TAG9)
EXOC4 (Exocyst complex component 4, UniProt Q96A65)
EXOC2 (Exocyst complex component 2, UniProt Q96KP1)
EXOC1 (Exocyst complex component 1, UniProt Q9NV70)
EXOC7 (Exocyst complex component 7, UniProt Q9UPT5)

Reactome: R-HSA-264974
Evidence: biological system reconstruction evidence based on inference from background scientific knowledge used in manual assertion (ECO:0005547)
References: PMID 22420621, PMID 26240175